MNXR134745: reaction in the MetaNetX namespace

Reaction: Anatabine (MNXM10708) = nicotinate (MNXM274)
Not balanced or not checked.

The same reaction in each source database:
- ModelSEED rxn04594: Niacin = Anatabine
